Il36a (MGI:MGI:1859324)
Organism: Mus musculus
Type: Gene Ontology causal activity model

Annotated activities:
- Il36a has cytokine activity [genetic interaction: PMID 21860022]
- Il36a has interleukin-1 receptor binding [sequence similarity: PMID 10744718]
- Il36a acts causally upstream of or within positive regulation of cytokine production [direct assay: PMID 21860022]
- Il36a acts causally upstream of or within positive regulation of interleukin-6 production [genetic interaction: PMID 21860022]
- Il36a acts causally upstream of or within inflammatory response [author statement supported by traceable reference: PMID 10744718]
Other statements:
- Il36a (located in extracellular region (part of bone marrow; part of macrophage)) [direct assay: PMID 19717513]
- Il36a (located in extracellular region) [direct assay: PMID 21860022]